Predicted human protein complexes, hu.MAP 2.0, confidence level 3 of 5 (1 is the highest)

Complex 05039: UBXN2A, UBXN6, VCF1
Complex 05067: ZNF808, ZNF22
Complex 05071: NAXE, IDH1, TBCA
Complex 05082: PRMT6, UBP1
Complex 05094: NOTCH1, MAML1, RBPJ
Complex 05101: PPP2R5B, PPP2R5A, WNT3A, WNT3
Complex 05103: DNAJB6, SYNRG, MLF1
Complex 05110: RAB7A, RAB5A, RAB5C
Complex 05111: SMN1;SMN2, SNRNP70, GEMIN4, GEMIN2, DDX20, SNRPC, CMTR2
Complex 05192: PITPNA, UBE2M
Complex 05196: MYBBP1A, NOP56, NAT10, GNL3
Complex 05210: FKBP1B, ACVR1
Complex 05224: PARP2, XRCC6, APLF, WRN
Complex 05225: SUMO4, SGTA
Complex 05236: PHF23, HCCS
Complex 05237: STIP1, TWF1
Complex 05240: H2BC13, BAHD1, SRCAP, MIER1, H2BC1
Complex 05255: LILRA3, LILRB1, LILRB2
Complex 05262: SPANXN3, FBXW2
Complex 05268: KCTD15, KCTD1, KCTD3
Complex 05270: NAA11, RIN2
Complex 05274: RBM34, RRP8, PUM3, PWP1
Complex 05287: NXPH3, SUFU
Complex 05290: PIK3R2, PIK3R1, PIK3CB
Complex 05295: INTS10, INTS13, INTS1, INTS2
Complex 05300: LDHAL6A, ENO2, AHCY, RPE
Complex 05301: KAT6B, JADE3, MEAF6
Complex 05302: DCP1A, DCP1B, EDC4, DDX6, EDC3, DCP2
Complex 05303: FBXO6, H6PD
Complex 05306: TAF9B, TAF10, TAF4, TAF8, TAF7, AK6
Complex 05315: NUP160, NUP107, NUP85, NUP37, SEC13, NUP43, SEH1L
Complex 05316: HSD17B14, LACTB2, NIT2, PUDP, ADH5, LDHC
Complex 05332: EIF2B5, EIF2B4, EIF2B3, EIF2B2, EIF2B1, ADI1
Complex 05341: SEC24C, PDIA3, IVD
Complex 05353: RUFY2, RUFY1
Complex 05384: SUPT4H1, SUPT6H, SUPT5H
Complex 05403: FBXO15, HINT3
Complex 05414: SLC25A6, SLC25A3, UQCRC2, PHB2, TUFM
Complex 05439: EBNA1BP2, HP1BP3, RSL1D1, BRIX1, SURF6, RBM28, DDX24, DKC1, RPF2, NIFK, NSA2, RRS1, LLPH
Complex 05449: ANKHD1, HOXB5, HOXC4